One subsystem of Published model iRS1597, a genome-scale metabolic model of Arabidopsis thaliana: 6 reactions and 8 genes.
The model file names no subsystems; reactions are grouped by the subsystem or pathway that their identifiers have in BiGG, VMH, KEGG or MetaCyc, so a group may be only a fragment of its pathway.

1. 3-Oxopropanoate:NAD+ oxidoreductase (decarboxylating,
   NAD+ + CoA + 3-Oxopropanoate => NADH + CO2 + Acetyl-CoA  (cytoplasm)

2. (R)-Pantoate:beta-alanine ligase (AMP-forming)
   Diphosphate + AMP + 2 H+ + Pantothenate => ATP + beta-Alanine + (R)-Pantoate  (cytoplasm)
   Genes: PANC [AT5G48840]

3. L-aspartate 1-carboxy-lyase (beta-alanine-forming)
   CO2 + beta-Alanine => L-Aspartate + H+  (cytoplasm)

4. 3-aminopropanal:NAD+ oxidoreductase
   NADH + 2 H+ + beta-Alanine => H2O + NAD+ + 3-Aminopropanal  (cytoplasm)
   Genes: ALDH7B4 [AT1G54100]

5. 3-Hydroxypropionyl-CoA hydro-lyase
   H2O + Propenoyl-CoA <=> 3-Hydroxypropionyl-CoA  (cytoplasm)
   Genes: (MFP2 [AT3G06860] and AIM1 [AT4G29010]) or AT4G16800

6. primary-amine oxidase
   H2O + Oxygen + 1,3-Diaminopropane => NH3 + H2O2 + 3-Aminopropanal  (cytoplasm)
   Genes: (AT2G42490 and AT3G43670) or AO1 [AT4G14940]

Subsystem: beta-Alanine metabolism